C2c-C3b:S2a-*:C1b+N2b-C1b+N3a; N2b-N3a:O2a-*:C2c-C3b
KEGG reaction class RC01077 (atom-type changes at the reaction centre, the different atoms and the matched atoms)

## Substrate-product pairs
3-Indoleacetonitrile / Glucobrassicin

## Reactions
Glucobrassicin + H2O <=> 3-Indoleacetonitrile + D-Glucose + Sulfate + Sulfur (R04094)

## Pathways
Tryptophan metabolism (rn00380)
Metabolic pathways (rn01100)

## Orthologs
myrosinase [EC:3.2.1.147] (K01237)
